adhesion G-protein coupled receptor G7
KEGG ortholog K08464
Symbol: ADGRG7, GPR128

[Genes in model organisms]
Homo sapiens (human): ADGRG7
Mus musculus (house mouse): Adgrg7
Rattus norvegicus (rat): Adgrg7
